MNXR194898: reaction in the MetaNetX namespace

Reaction: MdxE-ligand complex = MdxE + maltohexaose
Not balanced or not checked.

The same reaction in each source database:
- SABIO-RK 15456: Maltohexaose + MdxE = MdxE-ligand complex
